NRDE2 (NRDE-2, necessary for RNA interference, domain containing)
Homo sapiens, CollecTRI2

Regulator class: candidate transcription cofactor
Content: signed links from curated resources and from text mining of abstracts (ExTRI2); counts in brackets are statements of an increase or a decrease

Activated targets (1):
- CEP131 (centrosomal protein 131): ExTRI2; PMID 30538148
